Pathway figure: The regulatory roles of protein phosphorylation and ubiquitination in ABA signalling
Paper: Post‐translational control of ABA signalling: the roles of protein phosphorylation and ubiquitination. Wenqi Yang, et al. Plant Biotechnol J. 2017 Jan;15(1):4-14. PMC5253474, Figure 2
Automatic matches of the figure's words to Homo sapiens gene names (unchecked): MSC, STUB1, CSNK2A1, WWP2, BIN2, CSNK2B, DDA1, CSNK2A2, PSMD4

Caption: The regulatory roles of protein phosphorylation and ubiquitination in ABA signalling. (a) Post‐translational regulation of PYR/PYL ABA receptors, PP2Cs and PP2As phosphatases, SnRK2s and CIPK26 protein kinases in ABA signalling. DDA1 and RSL1, Cul4‐based and RING‐type E3 Ub ligases, are able to target PYR/PYL ABA receptors for degradation by the Ub‐mediated 26S proteasome pathway. Two U‐box E3 ligases (e.g. PUB12 and PUB13) and two RING E3 ligases (e.g. RGLG1 and RGLG5) target PP2Cs for degradation by the Ub‐mediated 26S proteasome pathway. Similar to the functions of PP2Cs, PP2AAs and PP2ABs regulatory subunits in PP2A complexes are negatively involved in ABA signalling. CHIP, a U‐box E3 ligase, uses it monoubiquitination activity to control the expression of RCN1 and PP2AA3 regulatory subunits in PP2A complexes. SnRK2s are able to be phosphorylated and activated by themselves, or by BIN2 or ARK to activate downstream ABA signalling. In contrast, OST1, a SnRK2 kinase involved in ABA signalling, is phosphorylated and inactivated by CK2 kinase to block downstream ABA signalling. CIPK26, a novel protein kinase, interacts with PP2Cs in the absence of ABA and phosphorylates downstream transcription factors such as ABI5 to trigger ABA responses. KEG, a RING‐type E3 ligase, can target CIPK26 for disruption. (b) Downstream transcription factors (e.g. ABI5, ABI3, ABFs and ATHB6) and ion channels are the substrates of SnRK2s or CIPK26, which are also the targets of E3 ligases. ABD1, DWA1 and DWA2, as Cul4‐based E3 ligases, interact with and ubiquitinate ABI5 for degradation by the 26 proteasome. RPN10, a core component of the 26S proteasome, targets ABI5 for degradation. In addition to targeting CIPK26 for degradation, KEG can target several substrates for disruption, including ABI5, ABF1 and ABF3. The self‐ubiquitination of KEG is triggered by a high level of ABA, causing the degradation of KEG and releasing ABI5. SDIR1, a RING finger E3 ligase, targets SDIRIP1 for degradation to regulate ABI5. In addition, AIP2 and BPM6, RING‐type and CUL3‐based E3 ligases, interact with and phosphorylate ABI3 and ATHB6, respectively, causing their degradation. Black arrows represent promotion. Black T‐shaped bars represent repression. Dashed lines represent unconfirmed relationships. P, phosphate.
